L-arginine biosynthesis in Neisseria cinerea

Class: Amino-acid biosynthesis

Sub-pathway: L-arginine from L-ornithine and carbamoyl phosphate
Step 1 of 3: Ornithine carbamoyltransferase, gene argF, UniProt Q01322, EC 2.1.3.3
  carbamoyl phosphate + L-ornithine = L-citrulline + phosphate + H(+) [RHEA:19513]
  Location: Cytoplasm
